TET2: A cornerstone in normal and malignant hematopoiesis
TET2: A cornerstone in normal and malignant hematopoiesis. Hiroyoshi Kunimoto, et al. Cancer Sci. 2021 Jan;112(1):31-40. PMC7780023, FIGURE 4

Inflammatory signals drive ten‐eleven translocation 2 (TET2) loss‐driven clonal expansion and preleukemic myeloproliferation.Tet2‐null hematopoietic stem/progenitor cells (HSPCs) show hyperactivation of interleukin‐6 (IL‐6)/Shp2/Stat3/Morrbid pathway, which reduces apoptosis and promotes cell survival, clonal expansion, and preleukemic myeloproliferation ofTet2‐deficient cells under basal conditions as well as inflammation. In addition, noncanonical nuclear factor‐κB signaling mediated by Toll‐like receptor (TLR)‐TRAF6‐A20 axis protectsTet2‐deficient HSPCs from chronic inflammation and drives competitive advantage of these cells in an inflammatory milieu. BM, bone marrow; LPS, lipopolysaccharide

Automatic matches of the figure's words to Homo sapiens gene names (unchecked): TET2, STAT3, TRAF6
